CARD16: innate immunity interactions
Curated in InnateDB. Organism: Homo sapiens.

- CARD16 physically interacts with CARD16 (physical interaction). gst pull down, PMID 11536016
- CARD8 physically interacts with CARD16 (physical interaction; CARD8 dna). anti tag coimmunoprecipitation, kidney cell line, PMID 11821383
- CASP1 physically interacts with CARD16 (physical interaction). gst pull down, PMID 11536016
- RIPK2 physically interacts with CARD16 (physical interaction). anti tag coimmunoprecipitation, epithelial cell, kidney, PMID 11432859; anti tag coimmunoprecipitation, kidney cell line, PMID 11536016